NorR regulon
Shewanella amazonensis SB2B, RegPrecise 3

Biological process: Nitrosative stress response
Effector: Nitric oxide
Regulator family: Fis
Regulator locus tag: Sama_0727
Regulog: NorR - Shewanellaceae
Regulator type: Transcription factor
Regulation mode: activator (repressor)
Size: 2 genes in 2 operons
Method: comparative genomics reconstruction; positions are relative to the first gene's start codon

Regulated operons:
- norB. Sites: TAGTGTCATTTATACAATT at -169 (score 4.8); AAATGTCTTTATGACATCA at -149 (score 4.5). Genes: norB (Sama_0728): Nitric-oxide reductase (EC 1.7.99.7), quinol-dependent.
- norR. Site: CCATGTCAAAATGACAATT at -76 (score 5). Genes: norR (Sama_0727): anaerobic nitric oxide reductase transcription regulator, Fis family.
